2-beta,3-beta-Dihydroxyolean-12-ene-23,28-dioic acid (cpd25701) in ModelSEED biochemistry

formula C30H44O6, charge -2, mass 502.0; SMILES CC1(C)CC[C@]2(C(=O)[O-])CC[C@]3(C)C(=CC[C@@H]4[C@@]5(C)C[C@H](O)[C@H](O)[C@@](C)(C(=O)[O-])[C@@H]5CC[C@]43C)[C@@H]2C1; InChIKey IDGXIXSKISLYAC-WNTKNEGGSA-L

Synonyms: medicagenate; medicagenic acid

MetaCyc CPD-9483

Consumed in:
- 2-beta,3-beta-Dihydroxyolean-12-ene-23,28-dioic acid + UDP-GLUCOSE <=> UDP + Medicagenate-Monoglucosides (rxn25318, EC 2.4.1.-)
- UDP-glucose + 2-beta,3-beta-Dihydroxyolean-12-ene-23,28-dioic acid <=> UDP + 23-Glc-medicagenic acid (rxn37395, EC 2.4.1.-)
- UDP-glucose + 2-beta,3-beta-Dihydroxyolean-12-ene-23,28-dioic acid <=> UDP + H+ + 28-Glc-medicagenic acid (rxn37396, EC 2.4.1.-)